Pathway figure: Infectious spleen and kidney necrosis virus induces the reactive oxidative species/Nrf2-mediated oxidative stress response for the regulation of mitochondrion-mediated Bax/Bak cell death signals in GF-1 cells
Paper: Infectious spleen and kidney necrosis virus induces the reactive oxidative species/Nrf2-mediated oxidative stress response for the regulation of mitochondrion-mediated Bax/Bak cell death signals in GF-1 cells. Pin-Han Chen, et al. Front Microbiol. 2022;13:958476. PMC9593061, F7

Caption: Hypothetical pathway where infectious spleen and kidney necrosis virus (ISKNV)-triggered reactive oxidative species (ROS)/Nrf2 stress signals either modulate the apoptotic Bax/Bak death pathway or reduce viral replication in fish cells. ISKNV shows a unique approach, using the ROS-mediated stress response that can either upregulate the death factor genes Bax and Bak or induce oxidative stress signals in the early viral replication stages in fish cells. In the ISKNV-induced Bax/Bak cell death pathway, these signals are also connected to changes in mitochondrial function, observed as MMP loss (ΔΨm) and caspase-9/-3 activation in fish cells. On the other hand, the oxidative stress response can also upregulate the stress transcriptional factor Nrf2 and antioxidant enzymes, such as catalase, Cu/MnSOD, and ZnSOD, which are correlated with the metabolism of ROS, such as superoxide and hydrogen peroxide, and thus the recovery of biological function in proteins or molecules. We found that the ISKNV-induced ROS/Nrf2-mediated Bax/Bak death pathway and viral replication can be inhibited by treatment with antioxidants such as GSH and NAC, providing a new strategy for viral control.
